Organism: Homo sapiens

Regulation collected from pathway and interaction resources:
- Binding partners, no direction known: ACE2 [BioGRID, HINT; PMID 39159813, 36384914, 37684251, 888800000967]; KRTAP10-8 [HuRI, IntAct; PMID 25416956, 32296183]

Intercellular roles and location: cell surface, extracellular, intracellular, plasma membrane, receptor, transmembrane, transporter

Target: SLC6A20
Identifier: Q9NP91
Protein name: Sodium- and chloride-dependent transporter XTRP3